Phosphonate and phosphinate metabolism in Acinetobacter baumannii ATCC 19606 = CIP 70.34 = JCM 6841
Subsystem of Curated model of A. baumannii ATCC 19606 (BioModels MODEL2406250008), a genome-scale metabolic model of Acinetobacter baumannii ATCC 19606 = CIP 70.34 = JCM 6841. It holds 6 reactions and 16 genes.

reaction | equation | compartment | EC | gene rule | PMID
R00318: Phosphonoacetate phosphonohydrolase | H2O + Phosphonoacetate -> Orthophosphate + Acetate | cytoplasm | 3.11.1.2 | PROKKA_01676 | -
R04152: (2-Aminoethyl)phosphonate:pyruvate aminotransferase | 2-Aminoethylphosphonate + Pyruvate <-> Phosphonoacetaldehyde + L-Alanine | cytoplasm | 2.6.1.37 | PROKKA_03715 | -
R00747: 2-Phosphonoacetaldehyde phosphonohydrolase | Phosphonoacetaldehyde + H2O <-> Acetaldehyde + Orthophosphate | cytoplasm | 3.11.1.1 | PROKKA_03716 | -
R04921: 4'-phosphopantetheinyl transferase | CMP-2-aminoethylphosphonate + N-Acylsphingosine <-> Ceramide 2-aminoethylphosphonate + CMP | cytoplasm | 2.7.8.- | PROKKA_00611 or PROKKA_02178 or PROKKA_00984 | -
R927: L-Methionine permease | External L-Methionine [extracellular] -> L-Methionine [cytoplasm] | several | - | PROKKA_00810 or PROKKA_00411 or PROKKA_01870 or PROKKA_00977 or PROKKA_03477 or PROKKA_03308 or PROKKA_00466 or PROKKA_03663 or PROKKA_03339 | -
R08871: acetyl-CoA:demethylphosphinothricin N-acetyltransferase | Acetyl-CoA + Demethylphosphinothricin <-> CoA + N-Acetyldemethylphosphinothricin | cytoplasm | - | PROKKA_03144 | -